SynGO synapse annotation of Cacna2d2
Organism: Mus musculus
Type: Gene Ontology causal activity model
Rationale: Figure 8: Presynaptic overexpression of CACNA2D2 (α2δ-2 Calcium Channel) induces upregulation of postsynaptic GABAARs in striatal medium spiny neurons "First, using distinct experimental paradigms, we show here that α2δ-1 and α2δ-3, which both enhance excitatory synaptic transmission and increase presynaptic release probability (Hoppa et al., 2012), do not induce postsynaptic clustering of synaptic GABAAR subtypes. Second, the effect of α2δ-2 is independent of the presynaptic neurotransmitter identity, thus providing compelling evidence for a trans-synaptic function. Third, solely α2δ-2 splice variants lacking exon 23 specifically induced the recruitment of postsynaptic GABAARs opposite glutamatergic nerve terminals. Fourth, the effect of α2δ-2 is restricted to transfected synapses, emphasizing a synapse-specific role rather than a global alteration of GABAergic postsynaptic components.". Experimental description: M&M: "Animal procedures for WT BALB/c and 2 mutant mice were performed" "For pβA-α2δ-2 (v1): Mouse α2δ-2 was cloned from genomic cDNA from mouse brain. Primer sequences were selected according to GenBank NM-001174049. ... This construct was then HindIII/XbaI digested and the cDNA of α2δ-2 was ligated into the pβA vector, yielding pβA-α2δ-2 (v1) (GenBank accession number MK327277)"
Gene products: Cacna2d2

Annotated activities:
1. activity of Cacna2d2 [cell-based assay, over expression analysis, super-resolution microscopy: PMID 30683685]
   part of: regulation of neurotransmitter receptor localization to postsynaptic specialization membrane (occurs in GABA-ergic synapse (part of striatum)) [PMID 30683685]